TRAF1: innate immunity interactions
Curated in InnateDB. Organism: Homo sapiens.

GIT2 physically associates with TRAF1 (physical association). coimmunoprecipitation, epithelial cell, embryonic kidney cell line, PMID 21988832